# [histone H3]-lysine9 N-dimethyltransferase
EC 2.1.1.368
Class: Transferases > Transferring one-carbon groups > Methyltransferases
Systematic name: S-adenosyl-L-methionine:[histone H3]-L-lysine9 N6-dimethyltransferase
Also called: SUVH1 (gene name); SUVR1 (gene name); SET32 (gene name); SDG32 (gene name); SET13 (gene name)

Reaction:
2 S-adenosyl-L-methionine + a [histone H3]-L-lysine9 = 2 S-adenosyl-L-homocysteine + a [histone H3]-N6,N6-dimethyl-L-lysine9 (overall reaction)
(1a) S-adenosyl-L-methionine + a [histone H3]-L-lysine9 = S-adenosyl-L-homocysteine + a [histone H3]-N6-methyl-L-lysine9
(1b) S-adenosyl-L-methionine + a [histone H3]-N6-methyl-L-lysine9 = S-adenosyl-L-homocysteine + a [histone H3]-N6,N6-dimethyl-L-lysine9

Reactions in KEGG:
Protein lysine + S-Adenosyl-L-methionine <=> Protein N6-methyl-L-lysine + S-Adenosyl-L-homocysteine (R03875)
S-Adenosyl-L-methionine + Protein N6-methyl-L-lysine <=> S-Adenosyl-L-homocysteine + Protein N6,N6-dimethyl-L-lysine (R04866)

Substrates:
S-adenosyl-L-methionine; [histone H3]-L-lysine9; [histone H3]-N6-methyl-L-lysine9

Products:
S-adenosyl-L-homocysteine; [histone H3]-N6,N6-dimethyl-L-lysine9; [histone H3]-N6-methyl-L-lysine9

Pathways:
Lysine degradation (map00310)
Metabolic pathways (map01100)

Comment:
This entry describes several enzymes, characterized from plants, that successively methylate the L-lysine-9 residue of histone H3 (H3K9) twice, ultimately generating a dimethylated form. These modifications influence the binding of chromatin-associated proteins. In general, the methylation of H3K9 leads to transcriptional repression of the affected target genes. cf. EC 2.1.1.367, [histone H3]-lysine9 N-methyltransferase, EC 2.1.1.366, [histone H3]-N6,N6-dimethyl-lysine9 N-methyltransferase, and EC 2.1.1.355, [histone H3]-lysine9 N-trimethyltransferase.

Orthologs:
[histone H3]-lysine9 N-dimethyltransferase (SUVH1, K24405): Arabidopsis SUVH1

History:
EC 2.1.1.368 created 2020

References:
Yu Y et al. Molecular characterization of the tobacco SET domain protein NtSET1 unravels its role in histone methylation, chromatin binding, and segregation. Plant J 40:699-711 (2004) PMID:15546353
Shen WH and Meyer D. Ectopic expression of the NtSET1 histone methyltransferase inhibits cell expansion, and affects cell division and differentiation in tobacco plants. Plant Cell Physiol 45:1715-9 (2004) PMID:15574848
Naumann K et al. Pivotal role of AtSUVH2 in heterochromatic histone methylation and gene silencing in Arabidopsis. EMBO J 24:1418-29 (2005) PMID:15775980
